A compound

Properties:
* Formula: C3H5Cl
* Exact mass: 76.0080
* Mol weight: 76.52

This compound is Allyl chloride.
KEGG compound C19316

Cross-references:
* CAS: 107-05-1
* PubChem: 124489988
* ChEBI: 82379
